Curated chemical-gene interactions, Comparative Toxicogenomics Database
Organism: Cornu aspersum

The compound results in decreased activity of protein:
- GSR (PMID 11827285)

Compound: naphthalene (MeSH C031721)
